Reaction: alpha-D-ribofuranose 5-phosphate (MNXM1363910) + D-xylulose 5-phosphate (MNXM186) = glyceraldehyde 3-phosphate (MNXM1372044) + D-sedoheptulose 7-phosphate (MNXM733314)
Mass and charge balanced.
Compounds:
- alpha-D-ribofuranose 5-phosphate (MNXM1363910; chebi:18189), C5H11O8P, charge 0, SMILES O=P(O)(O)OC[C@H]1O[C@H](O)[C@H](O)[C@@H]1O
- D-xylulose 5-phosphate (MNXM186; chebi:57737), C5H9O8P, charge -2, SMILES O=C(CO)[C@@H](O)[C@H](O)COP(=O)([O-])[O-]
- glyceraldehyde 3-phosphate (MNXM1372044; chebi:17138), C3H7O6P, charge 0, SMILES O=CC(O)COP(=O)(O)O
- D-sedoheptulose 7-phosphate (MNXM733314; chebi:57483), C7H13O10P, charge -2, SMILES O=C(CO)[C@@H](O)[C@H](O)[C@H](O)[C@H](O)COP(=O)([O-])[O-]

The same reaction in each source database:
- BiGG: Glyceraldehyde 3-phosphate + Sedoheptulose 7-phosphate = Alpha-D-Ribose 5-phosphate + D-Xylulose 5-phosphate
- BiGG: Glyceraldehyde 3-phosphate + Sedoheptulose 7-phosphate = D-Xylulose 5-phosphate + Alpha-D-Ribose 5-phosphate

Names: Transketolase; Transketolase,glycosomal; Transketolase 1; transketolase
EC numbers: 2.2.1.1 (transketolase)
Source identifiers: BiGG TKT1, BiGG TKT1g, BiGG TKT1h
MetaNetX MNXR104868
